Pathway figure: CMP-pseudaminic acid and UDP-2,4-diacetamido-Bac pathways in C
Paper: Protein Glycosylation in Campylobacter jejuni: Partial Suppression of pglF by Mutation of pseC . Patricia Guerry, et al. J Bacteriol. 2007 Sep;189(18):6731-6733. PMC2045185, FIG. 1
Text mining of the figure suggests these Homo sapiens genes: MATN1

Caption: CMP-pseudaminic acid and UDP-2,4-diacetamido-Bac pathways in C. jejuni. The enzymes and biosynthetic intermediates of the initial steps in each pathway, as determined by Schoenhofen et al. (, ), are indicated.
